Neuroinflammation cycle
The Hidden Metabolic Roots of Epilepsy. Carmen Rubio, et al. Biomedicines. 2026 Apr;14(4). PMC13113497, F1

Neuroinflammation cycle. 1. Recurrent epileptic activity stimulates microglia and astrocytes to release pro-inflammatory cytokines IL-1b, TNF-a, IL-6. 2a. Cytokines exacerbate neuroinflammation by activating the NF-kB and MAPK pathways. 2b. Cytokines modify neuronal excitability by upregulating NMDA receptors (↑), α-amino-3-hydroxy-5-methyl-4-isoxazolepropionic acid (AMPA) receptors (↑), and GABA-A receptors (↓). They also affect the functionality of ion transporters: KATP and Na/K ATPase, (↑ membrane depolarization ↑ epileptic seizures). 2c. Cytokines alter the BBB by increasing the expression of ICAM-1, VCAM-1; allowing infiltration of peripheral immune cells into the CNS. 3. Cytokines released from the CNS affect peripheral metabolism, such as in adipose and muscle tissue, by facilitating serine phosphorylation of IRS-1, disrupting the PI3K-AKT pathway, leading to lipolysis and the release of free fatty acids. 4. FFA lead to lipotoxicity and insulin resistance in the liver and muscle, due to mitochondrial stress and increased ROS. 5. Chronic epileptic activity leads to increased oxidative stress and mitochondrial dysfunction in neurons and glial cells, due to decreased activity in the electron transport chain and generation of superoxide anions. 6. Mitochondrial insufficiency alters the beta-oxidation of fatty acids and ATP synthesis in the liver and muscle, leading to lipid accumulation. 7. In obesity, adipose tissue secretes pro-inflammatory adipokines: leptin, resistin, TNF-α, IL-6, which perpetuate chronic inflammation. 8. IL-6 and TNF-α compromise the BBB by decreasing the expression of occludin, claudin-5, and ZO-1, facilitating the entry of cytokines and peripheral immune cells into the CNS. 9. Microglia activated by the passage of pro-inflammatory molecules perpetuate the neuroinflammation cycle. Upward arrows (↑) indicate increased expression, activity, or upregulation; downward arrows (↓) indicate decreased expression, activity, or downregulation. Blunt-ended lines (⊣) represent inhibitory signals. Numbered arrows (1 to 9) indicate the sequential steps of the neuroinflammation cycle described above. Colored circles represent different molecular species: green circles, glutamate (Glu); pink/red circles, pro-inflammatory cytokines and adipokines; blue circles, GABA; yellow/orange circles, reactive oxygen species (ROS) and lipid-related molecules. The double-headed arrows (↔) between microglia and astrocytes indicate bidirectional activation. Created in BioRender. Carpinteyro, S. (2026) https://BioRender.com/ie3qud3 ( accessed on 23 March 2026)

Automatic matches of the figure's words to Homo sapiens gene names (unchecked): AR, ICAM1, VCAM1, IRS1
